Mapre2 (MGI:MGI:106271)
Organism: Mus musculus
Type: Gene Ontology causal activity model

Annotated activities:
- Mapre2 has microtubule plus-end binding [direct assay: PMID 16148041]
- Mapre2 has protein binding; input Clip2 [physical interaction: PMID 16148041]
- Mapre2 has protein binding; input Clip1 [physical interaction: PMID 16148041]